An enzyme

The enzyme described above: Deleted entry
EC 2.1.2.6
Class: Transferases > Transferring one-carbon groups > Hydroxymethyl-, formyl- and related transferases

Comment
  Deleted entry: glutamate formyltransferase. Now included with EC 2.1.2.5, glutamate formimidoyltransferase

History
  EC 2.1.2.6 created 1965, deleted 1984
